EC 3.5.2.14: N-methylhydantoinase (ATP-hydrolyzing)

Other names: N-methylhydantoin amidohydrolase
Class: Hydrolases (EC 3.-.-.-) > Acting on carbon-nitrogen bonds, other than peptide bonds (EC 3.5.-.-) > In cyclic amides (EC 3.5.2.-)
Reaction catalysed:
- N-methylhydantoin + ATP + 2 H2O = N-carbamoylsarcosine + ADP + phosphate + 2 H(+)
Rhea reactions: N-methylhydantoin + ATP + 2 H2O = N-carbamoylsarcosine + ADP + phosphate + 2 H(+) (RHEA:11720)
